Synthesis of bile acids and bile salts
Signed pathway graph from Reactome. Organism: Homo sapiens.

H+ activates or gives rise to (+) 7alpha,25-dihydroxycholesterol; TPN; H2O; 25-hydroxycholesterol
O2 activates or gives rise to (+) 7alpha,25-dihydroxycholesterol; TPN; H2O; 25-hydroxycholesterol
TPNH activates or gives rise to (+) 7alpha,25-dihydroxycholesterol; TPN; H2O; 25-hydroxycholesterol
Cholesterol activates or gives rise to (+) TPN; H2O; 25-hydroxycholesterol
CH25H (Fe2+ cofactor) activates or gives rise to (+) 25-hydroxycholesterol
25-hydroxycholesterol activates or gives rise to (+) 7alpha,25-dihydroxycholesterol; TPN; H2O
CYP7B1 activates or gives rise to (+) H2O

Genes (2): CH25H, CYP7B1